Organism: Pseudomonas fluorescens (strain Pf0-1)

Sub-pathway: isopentenyl diphosphate from 1-deoxy-D-xylulose 5-phosphate
Step 1 of 6: 1-deoxy-D-xylulose 5-phosphate reductoisomerase, gene dxr (Pfl01_1107), UniProt Q3KHA6, EC 1.1.1.267
  1-deoxy-D-xylulose 5-phosphate + NADPH + H(+) => 2-C-methyl-D-erythritol 4-phosphate + NADP(+) [RHEA:13717]
  Cofactors: Mg(2+), Mn(2+)
  Evidence for the pathway: by sequence model
Step 2 of 6: 2-C-methyl-D-erythritol 4-phosphate cytidylyltransferase, gene ispD (Pfl01_1123), UniProt Q3KH90, EC 2.7.7.60
  2-C-methyl-D-erythritol 4-phosphate + CTP + H(+) = 4-CDP-2-C-methyl-D-erythritol + diphosphate [RHEA:13429]
  Evidence for the pathway: by sequence model
Step 3 of 6: 4-diphosphocytidyl-2-C-methyl-D-erythritol kinase, gene ispE (Pfl01_4752), UniProt Q3K6W5, EC 2.7.1.148
  4-CDP-2-C-methyl-D-erythritol + ATP = 4-CDP-2-C-methyl-D-erythritol 2-phosphate + ADP + H(+) [RHEA:18437]
  Function: Catalyzes the phosphorylation of the position 2 hydroxy group of 4-diphosphocytidyl-2C-methyl-D-erythritol.
  Evidence for the pathway: by sequence model
Step 4 of 6: 2-C-methyl-D-erythritol 2,4-cyclodiphosphate synthase, gene ispF (Pfl01_1127), UniProt Q3KH86, EC 4.6.1.12
  4-CDP-2-C-methyl-D-erythritol 2-phosphate = 2-C-methyl-D-erythritol 2,4-cyclic diphosphate + CMP [RHEA:23864]
  Cofactors: a divalent metal cation
  Function: Involved in the biosynthesis of isopentenyl diphosphate (IPP) and dimethylallyl diphosphate (DMAPP), two major building blocks of isoprenoid compounds. Catalyzes the conversion of 4-diphosphocytidyl-2-C-methyl-D-erythritol 2-phosphate (CDP-ME2P) to 2-C-methyl-D-erythritol 2,4-cyclodiphosphate (ME-CPP) with a corresponding release of cytidine 5-monophosphate (CMP).
  Evidence for the pathway: by sequence model
Step 5 of 6: 4-hydroxy-3-methylbut-2-en-1-yl diphosphate synthase (flavodoxin), gene ispG (Pfl01_4601), UniProt Q3K7B6, EC 1.17.7.3
  (2E)-4-hydroxy-3-methylbut-2-enyl diphosphate + oxidized [flavodoxin] + H2O + 2 H(+) = 2-C-methyl-D-erythritol 2,4-cyclic diphosphate + reduced [flavodoxin] [RHEA:43604]
  Cofactors: [4Fe-4S] cluster
  Function: Converts 2C-methyl-D-erythritol 2,4-cyclodiphosphate (ME-2,4cPP) into 1-hydroxy-2-methyl-2-(E)-butenyl 4-diphosphate.
  Evidence for the pathway: by sequence model
Step 6 of 6: 4-hydroxy-3-methylbut-2-enyl diphosphate reductase, gene ispH (Pfl01_4849), UniProt Q3K6L8, EC 1.17.7.4
  isopentenyl diphosphate + 2 oxidized [2Fe-2S]-[ferredoxin] + H2O = (2E)-4-hydroxy-3-methylbut-2-enyl diphosphate + 2 reduced [2Fe-2S]-[ferredoxin] + 2 H(+) [RHEA:24488]
  dimethylallyl diphosphate + 2 oxidized [2Fe-2S]-[ferredoxin] + H2O = (2E)-4-hydroxy-3-methylbut-2-enyl diphosphate + 2 reduced [2Fe-2S]-[ferredoxin] + 2 H(+) [RHEA:24825]
  Cofactors: [4Fe-4S] cluster
  Function: Catalyzes the conversion of 1-hydroxy-2-methyl-2-(E)-butenyl 4-diphosphate (HMBPP) into a mixture of isopentenyl diphosphate (IPP) and dimethylallyl diphosphate (DMAPP). Acts in the terminal step of the DOXP/MEP pathway for isoprenoid precursor biosynthesis.
  Evidence for the pathway: by sequence model

Pathway: isopentenyl diphosphate biosynthesis via DXP pathway (isoprenoid biosynthesis) in Pseudomonas fluorescens (strain Pf0-1).
